Organism: Oryza sativa

Steps in order:

1. geranylgeranyl diphosphate->syn-copalyl diphosphate
Geranylgeranyl diphosphate is converted to syn-copalyl diphosphate by enzymatic activity of ent-kaurene synthase.
Reaction: geranylgeranyl diphosphate => syn-copalyl diphosphate
Compartment: plastid stroma
Catalysed by: ent-kaurene synthase (LOC_OS04G09900.1) (CPS4)
Where:
  geranylgeranyl diphosphate = 2-trans,6-trans,10-trans-geranylgeranyl diphosphate
  syn-copalyl diphosphate = 5alpha,9beta,10alpha-labda-8(20),13-dien-15-yl diphosphate
Followed by: step 2

2. syn-copalyl diphosphate->9beta-pimara-7,15-diene
Syn-copalyl diphosphate is converted to 9beta-pimara-7,15-diene by enzymatic activity of ent-kaurene synthase.
Reaction: syn-copalyl diphosphate => 9beta-pimara-7,15-diene
Compartment: plastid stroma
Catalysed by: ent-kaurene synthase (LOC_OS04G10060.1) (KSL4)
Followed by: step 3

3. 9beta-pimara-7,15-diene->3beta-Hydroxy-9beta-pimara-7,15-diene-19,6beta-olide
9beta-pimara-7,15-diene is converted to 3beta-Hydroxy-9beta-pimara-7,15-diene-19,6beta-olide by enzymatic activity of cytochrome P450.
Reaction: 9beta-pimara-7,15-diene => 3beta-Hydroxy-9beta-pimara-7,15-diene-19,6beta-olide
Compartment: plastid stroma
Catalysed by: cytochrome P450 (LOC_OS04G10160.1) (CYP99A2), aromatase activity (EC 1.14.14.14)
Followed by: step 4

4. 3beta-Hydroxy-9beta-pimara-7,15-diene-19,6beta-olide->momilactone A
3beta-Hydroxy-9beta-pimara-7,15-diene-19,6beta-olide is converted to momilactone A by enzymatic activity of sex determination protein tasselseed-2.
Reaction: 3beta-Hydroxy-9beta-pimara-7,15-diene-19,6beta-olide => momilactone A
Compartment: plastid stroma
Catalysed by: sex determination protein tasselseed-2 (LOC_OS04G10010.1) (Os04g0179200)
Followed by: step 5

5. momilactone A->momilactone B
Reaction: momilactone A => momilactone B
Compartment: plastid stroma

Members (4): CPS4, CYP99A2, KSL4, Os04g0179200

These steps make up the pathway: Momilactone biosynthesis
Plant Reactome R-OSA-1119308; GO: diterpene phytoalexin biosynthetic process (GO:0051502)

Parent pathway: Secondary metabolism

momilactone biosynthesis
Developed by Gramene.org
Evidence (PubMed): 17872948, 8651702, 16861806, 21175892